(4S)-31,4-Dihydroxy-L-isoleucine
KEGG compound C22301

[Properties]
- Formula: C6H13NO4
- Exact mass: 163.0845
- Mol weight: 163.17

[Reactions]
- 3(1)-Hydroxy-L-isoleucine + 2-Oxoglutarate + Oxygen <=> (4S)-31,4-Dihydroxy-L-isoleucine + Succinate + CO2 (R12651, EC 1.14.11.75)

[Cross-references]
- PubChem: 497619667
